stearic acid
Homo sapiens, Comparative Toxicogenomics Database, MeSH C031183

Stearic acid results in increased expression of mRNA:
- ADAMTS9, AGR2, AKR1C1, AKR1C2, ATG9B, CSF2, CXCR4, DLL4, IGFL2-AS1, LINC01564, MKX, MMP12, NDRG1, PDK4, RAB39B, SH3BGR, VNN3P (PMID 32347412)
- APOA4, HMOX1, PLIN1, PLIN2, TRIB3 (PMID 26739624)
- CCL3, CXCL8 (PMID 21745629)
- CYP2A6, NFE2L2 (PMID 28555106)
- ABCG1 (PMID 16730733)
- EDN1 (PMID 16895544)
- PPARGC1A (PMID 23056435)

Stearic acid results in decreased expression of protein:
- ALDH1A1, CYP3A4, PKLR (PMID 26739624)

Stearic acid results in increased expression of protein:
- CYP2A6, NFE2L2 (PMID 28555106)
- EDN1 (PMID 16895544)

Stearic acid binds to protein:
- ALB (PMID 31400341)

Stearic acid results in increased activity of protein:
- CYP2E1 (PMID 26739624)

Stearic acid results in decreased expression of mRNA:
- CYP3A4 (PMID 26739624)

Interactions in context:
- ALB protein binds to stearic acid (PMID 25451573)
- [ALB protein binds to stearic acid] promotes the reaction [ALB protein results in increased reduction of Dithionitrobenzoic Acid] (PMID 25451573)
- [ALB protein binds to stearic acid] promotes the reaction [Pyruvaldehyde results in increased oxidation of ALB protein] (PMID 25451573)
- [ALB protein modified form binds to stearic acid] which results in decreased reduction of Dithionitrobenzoic Acid (PMID 25451573)
- [stearic acid binds to ALB protein] which affects the susceptibility to Clozapine (PMID 31400341)
- [[stearic acid binds to ALB protein] which affects the susceptibility to Clozapine] which affects the reduction of Cysteine (PMID 31400341)
- [[[stearic acid binds to ALB protein] which affects the susceptibility to Clozapine] which affects the reduction of Cysteine] which affects the activity of ALB protein (PMID 31400341)
- stearic acid inhibits the reaction [Clozapine binds to ALB protein] (PMID 31400341)
- stearic acid inhibits the reaction [ziprasidone binds to ALB protein] (PMID 31400341)
- stearic acid binds to and results in decreased activity of AR protein (PMID 27633901)
- CSF2 protein affects the susceptibility to stearic acid (PMID 32347412)
- [CSF2 protein affects the susceptibility to stearic acid] which affects the abundance of Adenosine Triphosphate (PMID 32347412)
- INS protein inhibits the reaction [stearic acid results in decreased expression of CYP3A4 mRNA] (PMID 26739624)
- stearic acid binds to and results in increased activity of ESR1 protein (PMID 27633901)
- INS protein inhibits the reaction [stearic acid results in increased chemical synthesis of 6-hydroxychlorzoxazone] (PMID 26739624)
- INS protein inhibits the reaction [stearic acid results in increased hydroxylation of Chlorzoxazone] (PMID 26739624)
- stearic acid binds to and results in increased activity of PPARA protein (PMID 10403814)

Effects on cell and tissue processes:
- stearic acid results in increased cell death, in Hep G2 Cells (PMID 28555106)
- stearic acid results in decreased cell population proliferation, in Bronchi, Epithelial Cells, Cell Line, Transformed (PMID 32347412)
- stearic acid results in decreased cell population proliferation, in A549 Cells (PMID 32347412)
- stearic acid results in decreased cell population proliferation, in Lung, Cell Line, Tumor (PMID 32347412)
- [bisphenol A affects fatty acid derivative metabolic process] which results in increased abundance of stearic acid analog, in Plasma (PMID 29627605)
- [[Plasticizers co-treated with Cosmetics co-treated with Flame Retardants co-treated with perfluorooctanoic acid co-treated with Phytoestrogens] affects fatty acid metabolic process] which affects the abundance of stearic acid, in MCF-7 Cells (PMID 33325755)
- [Uranium affects fatty acid metabolic process] which results in decreased secretion of stearic acid, in Kidney Tubules, Proximal, Epithelial Cells, Cell Line (PMID 35525329)
- stearic acid promotes the reaction [Acetaminophen affects glutathione metabolic process], in Hepatocytes, Cell Line, Tumor (PMID 26739624)
- stearic acid promotes the reaction [[Acetaminophen affects glutathione metabolic process] which results in decreased abundance of Glutathione], in Hepatocytes, Cell Line, Tumor (PMID 26739624)
- [stearic acid co-treated with Oleic Acid] affects lipid biosynthetic process, in Liver, Cell Line, Tumor (PMID 32535746)
- [[stearic acid co-treated with Oleic Acid] affects lipid biosynthetic process] which results in decreased abundance of Lipids, in Liver, Cell Line, Tumor (PMID 32535746)
- [sodium arsenite affects lipid metabolic process] which results in decreased abundance of stearic acid, in Hep G2 Cells (PMID 38734222)
- CSF2 protein affects the reaction [stearic acid affects mitotic cell cycle], in Lung, Cell Line, Tumor (PMID 32347412)
- stearic acid affects mitotic cell cycle, in Lung, Cell Line, Tumor (PMID 32347412)
- stearic acid promotes the reaction [Acetaminophen results in decreased positive regulation of ATP biosynthetic process], in Hepatocytes, Cell Line, Tumor (PMID 26739624)
- stearic acid promotes the reaction [[Acetaminophen results in decreased positive regulation of ATP biosynthetic process] which results in decreased abundance of Adenosine Triphosphate], in Hepatocytes, Cell Line, Tumor (PMID 26739624)
- stearic acid results in decreased positive regulation of ATP biosynthetic process, in Hepatocytes, Cell Line, Tumor (PMID 26739624)
- [stearic acid results in decreased positive regulation of ATP biosynthetic process] which results in decreased abundance of Adenosine Triphosphate, in Hepatocytes, Cell Line, Tumor (PMID 26739624)
- [Pesticides results in increased positive regulation of fatty acid biosynthetic process] which results in increased abundance of stearic acid, in Liver (PMID 27203212)
- INS protein inhibits the reaction [stearic acid results in increased positive regulation of sequestering of triglyceride], in Hepatocytes, Cell Line, Tumor (PMID 26739624)
- stearic acid results in increased positive regulation of sequestering of triglyceride, in Hepatocytes, Cell Line, Tumor (PMID 26739624)
- [Zoledronic Acid results in decreased regulation of fatty acid metabolic process] which results in increased abundance of stearic acid, in Kidney Tubules, Proximal, Epithelial Cells, Cell Line (PMID 28871336)
- [CSF2 protein affects the susceptibility to stearic acid] which affects regulation of mitochondrial membrane potential, in Lung, Cell Line, Tumor (PMID 32347412)
- [Oxygen deficiency results in increased triglyceride biosynthetic process] which results in increased abundance of stearic acid, in Prostate, Cell Line, Tumor, Extracellular Vesicles (PMID 26087400)
